EC 3.4.23.44: nodavirus endopeptidase (BRENDA)
Reaction: hydrolysis of an asparaginyl bond involved in the maturation of the structural protein of the virus, typically -Asn-/-Ala- or -Asn-/-Phe-
Class: nodavirus endopeptidase

Protein in Flock house virus: studied in [Zlotnick 1994, Johnson 1998]
Natural substrates and products in Flock house virus: nodavirus provirion + H2O -> nodavirus mature virion (maturation of noninfectious nodavirus provirions by autoproteolytic cleavage of the alpha-protein, producing the beta-protein with a C-terminal Asn636, and a gamma-peptide with an N-terminal Ala) [Zlotnick 1994]; nodavirus provirion + H2O -> nodavirus mature virion [Johnson 1998]
Variants in Flock house virus: D75E (no maturation cleavage) [Zlotnick 1994]; D75N (no maturation cleavage) [Zlotnick 1994]; D75T (no maturation cleavage) [Zlotnick 1994]; D75V (no maturation cleavage) [Zlotnick 1994]; N363T (drastically slowed cleavage) [Zlotnick 1994]
pH optimum in Flock house virus: 6 [Zlotnick 1994]

Protein in black beetle virus: studied in [Zlotnick 1994, Johnson 1998]
Natural substrates and products in black beetle virus: nodavirus provirion + H2O -> nodavirus mature virion (maturation of noninfectious nodavirus provirions by autoproteolytic cleavage of the alpha-protein, producing the beta-protein with a C-terminal Asn636, and a gamma-peptide with an N-terminal Ala) [Zlotnick 1994]; nodavirus provirion + H2O -> nodavirus mature virion [Johnson 1998]

Protein in Boolarra virus: studied in [Johnson 1998]
Natural substrates and products in Boolarra virus: nodavirus provirion + H2O -> nodavirus mature virion [Johnson 1998]

Protein in Helicoverpa armigera stunt virus / Nodamura virus / Nudaurelia capensis omega virus: studied in [Johnson 1998]

References:
[Zlotnick 1994] Zlotnick, A.; Reddy, V.S.; Dasgupta, R.; Schneemann, A.; Ray,W.J.; Rueckert, R.R.; Johnson, J.E. Capsid assembly in a family of animal viruses primes an autoproteolytic maturation that depends on a single aspartic acid residue (1994), J. Biol. Chem., 269, 13680-13684.
[Johnson 1998] Johnson, J.E.; Schneemann, A. Nodavirus endopeptidase (1998), Handbook of proteolytic enzymes (Barrett, A. J. , Rawlings, N. D. , Woessner, J. F. , eds. ) Academic Press, , 964-967.